A human signalling or metabolic network element (an asterisk marks a variant)

[Definition]
EGF -> EGFR -> PI3K -> PIP3 -> AKT -| BAD

[Steps]
(1) EGF activates EGFR.
(2) EGFR activates PI3K (PIK3CA, PIK3CB, PIK3CD).
(3) PI3K leads to PIP3 (Phosphatidylinositol-3, 4, 5-trisphosphate).
(4) PIP3 activates AKT (AKT1, AKT2, AKT3).
(5) AKT inhibits BAD.

[Metabolites]
* Phosphatidylinositol-3,4,5-trisphosphate (C05981)

[Genes]
* EGF; epidermal growth factor (GeneID 1950)
* EGFR; epidermal growth factor receptor (GeneID 1956)
* PIK3CA; phosphatidylinositol-4,5-bisphosphate 3-kinase catalytic subunit alpha (GeneID 5290)
* PIK3CB; phosphatidylinositol-4,5-bisphosphate 3-kinase catalytic subunit beta (GeneID 5291)
* PIK3CD; phosphatidylinositol-4,5-bisphosphate 3-kinase catalytic subunit delta (GeneID 5293)
* AKT1; AKT serine/threonine kinase 1 (GeneID 207)
* AKT2; AKT serine/threonine kinase 2 (GeneID 208)
* AKT3; AKT serine/threonine kinase 3 (GeneID 10000)
* BAD; BCL2 associated agonist of cell death (GeneID 572)

This network is EGF-EGFR-PI3K signaling pathway.
KEGG network element N00033, Homo sapiens
Type: Reference

[Network maps]
* Colorectal cancer (nt06260)
* Hepatocellular carcinoma (nt06263)
* Non-small cell lung cancer (nt06266)
* Breast cancer (nt06270)
* Glioma (nt06273)
* Chronic myeloid leukemia (nt06276)
* PI3K signaling (cancer) (nt06214)
* Hepatitis B virus (HBV) (nt06162)
* Hepatitis C virus (HCV) (nt06163)
* Influenza A virus (IAV) (nt06170)
* Epstein-Barr virus (EBV) (nt06165)
* Human papillomavirus (HPV) (nt06166)

[Pathways]
* PI3K-Akt signaling pathway (hsa04151)

[References]
* Cantley LC. The phosphoinositide 3-kinase pathway. Science 296:1655-7 (2002) doi:10.1126/science.296.5573.1655
* Song G et al. The activation of Akt/PKB signaling pathway and cell survival. J Cell Mol Med 9:59-71 (2005) doi:10.1111/j.1582-4934.2005.tb00337.x
* Hers I et al. Akt signalling in health and disease. Cell Signal 23:1515-27 (2011) doi:10.1016/j.cellsig.2011.05.004
* Hennessy BT et al. Exploiting the PI3K/AKT pathway for cancer drug discovery. Nat Rev Drug Discov 4:988-1004 (2005) doi:10.1038/nrd1902
